Complex: Abl1-Dok1-Nck1 complex
Species: Mus musculus
Database: CORUM
Description: A signaling complex containing Abl, Dok1, and Nck may form in cells, and its formation is dependent on Abl activity and phosphorylation of Y361 of Dok1. Data suggest that c-Abl transduces signals to actin at the cell periphery by phosphorylating Y361 of Dok1 and recruiting Nck.
Synonyms: Ternary complex (Abl1, Dok1, Nck1)
Functions: actin cytoskeleton organization; osteoblast differentiation
Cell line: E9 mouse embryos
Purification: coimmunoprecipitation
Reference: PMID 15148308

Subunits (3):
- Abl1 (Abl proto-oncogene 1, non-receptor tyrosine kinase): Tyrosine-protein kinase ABL1
- Dok1 (docking protein 1): Docking protein 1
- Nck1 (non-catalytic region of tyrosine kinase adaptor protein 1): Putative uncharacterized protein
